Published model iCB925: COA SYNTHESIS
Organism: an organism that the file does not name
1 reaction and 1 gene.
The model file names no subsystems; reactions are grouped by the subsystem or pathway that their identifiers have in BiGG, VMH, KEGG or MetaCyc, so a group may be only a fragment of its pathway.

1. PTPAT
   atp + h + pan4p ⇌ dpcoa + ppi  (cytoplasm)
   Genes: Cbei_1160